Regulated entity: CSK
Type: protein
Organism: Homo sapiens
Identifier: P41240
Protein name: Tyrosine-protein kinase CSK

Curated causal relations that act on it:
1. IGF1R (Insulin-like growth factor 1 receptor) up-regulates CSK (indirect).
  Evidence (PMID 10026153; Homo sapiens): The results suggest that c-src and csk are involved in igf-ir and ir signaling and that the interaction of csk with the igf-ir may play a role in the decrease in c-src activity following igf-i stimulation
2. CREBBP (Histone lysine acetyltransferase CREBBP) up-regulates CSK by binding.
  Evidence (PMID 10801129; Homo sapiens): Here we present cbp--a transmembrane phosphoprotein that is ubiquitously expressed and binds specifically to the sh2 domain of csk. Cbp is involved in the membrane localization of csk and in the csk-mediated inhibition of c-src.
3. CSK (Tyrosine-protein kinase CSK) up-regulates the activity of CSK by phosphorylation at Tyr304 (DVCEAMEyLEGNNFV).
  Evidence (PMID 9148770; in vitro): Taken together these results indicate that Csk can be phosphorylated in vivo at Tyr-184 by an as yet unknown tyrosine kinase, and that autophosphorylation of Tyr-304 occurs only at abnormally high Csk concentrations in vitro. Furthermore, Tyr-304 is required for the maintenance of the structure of the Csk kinase domain.
4. PRKACA (cAMP-dependent protein kinase catalytic subunit alpha) up-regulates the activity of CSK by phosphorylation at Ser364 (ALREKKFsTKSDVWS).
  Evidence (PMID 11181701; Homo sapiens, T-lymphocyte): Activation of the cooh-terminal src kinase (csk) by camp-dependent protein kinase inhibits signaling through the t cell receptor.Pka phosphorylates csk at s364 in vitro and in vivo leading to a two- to fourfold increase in csk activity that is necessary for camp-mediated inhibition of tcr-induced interleukin 2 secretion.
5. lapatinib (chemical) down-regulates the activity of CSK by chemical inhibition.
  Evidence (PMID 21443688; Homo sapiens, HUVEC cell): YN968D1 potently suppressed the kinase activities of VEGFR-2, c-kit and c-src, and inhibited cellular phosphorylation of VEGFR-2, c-kit and PDGFRβ.